# narbonolide synthase
KEGG ortholog K16003
Symbol: pikAIV
EC: 2.3.1.240

Reactions catalysed:
6 (S)-Methylmalonyl-CoA + Malonyl-CoA + 5 NADPH + 5 H+ <=> Narbonolide + 7 CoA + 7 CO2 + 5 NADP+ + 2 H2O (R06459)

Pathways:
Biosynthesis of 12-, 14- and 16-membered macrolides (map00522)
Type I polyketide structures (map01052)
Metabolic pathways (map01100)
Biosynthesis of secondary metabolites (map01110)

Modules:
Pikromycin/methymycin biosynthesis, methylmalonyl-CoA + malonyl-CoA => narbonolide/10-deoxymethynolide => pikromycin/methymycin (M00776)

Functional classification:
KEGG Orthology (KO) > Brite Hierarchies > Protein families: metabolism > Polyketide biosynthesis proteins
Enzymes > 2. Transferases > 2.3  Acyltransferases > 2.3.1  Transferring groups other than aminoacyl groups > 2.3.1.240  narbonolide synthase
Polyketide biosynthesis proteins > Polyketide synthase (PKS) > Modular type I PKS > cis-AT PKS > Pikromycin PKS

References:
Xue Y et al. A gene cluster for macrolide antibiotic biosynthesis in Streptomyces venezuelae: architecture of metabolic diversity. Proc Natl Acad Sci U S A 95:12111-6 (1998) PMID:9770448
